Organism: Citrus unshiu (Satsuma mandarin) (Citrus nobilis var. unshiu)

Member: Dolichyl-diphosphooligosaccharide--protein glycosyltransferase subunit DAD1, gene DAD1, UniProt Q9ZWQ7
  Location: Endoplasmic reticulum membrane; Multi-pass membrane protein
  Function: Subunit of the oligosaccharyl transferase (OST) complex that catalyzes the initial transfer of a defined glycan (Glc(3)Man(9)GlcNAc(2) in eukaryotes) from the lipid carrier dolichol-pyrophosphate to an asparagine residue within an Asn-Xaa-Ser/Thr consensus motif in nascent polypeptide chains, the first step in protein N-glycosylation. N-glycosylation occurs cotranslationally and the complex associates with the Sec61 complex at the channel-forming translocon complex that mediates protein translocation across the endoplasmic reticulum (ER). All subunits are required for a maximal enzyme activity.

Pathway: protein glycosylation (protein modification) in Citrus unshiu (Satsuma mandarin) (Citrus nobilis var. unshiu).
